# NanR regulon

Organism: Staphylococcus carnosus subsp. carnosus TM300
Source: RegPrecise 3
Regulator type: Transcription factor
Regulation mode: repressor
Size: 6 genes in 4 operons
Method: comparative genomics reconstruction; positions are relative to the first gene's start codon

Regulated operons:
Operon nanK
  Site: ATGAAAATAATTTTCAA at -86 (score 6.3)
  nanK (Sca_2390): N-acetylmannosamine kinase (EC 2.7.1.60)
Operon nanE-nagB
  Site: ATGAAAATTTTTTTCAA at -124 (score 6.3)
  nanE (Sca_2392): N-acetylmannosamine-6-phosphate 2-epimerase (EC 5.1.3.9)
  nagB (Sca_2393): Glucosamine-6-phosphate deaminase (EC 3.5.99.6)
Operon nanR
  Site: TTGAAAAAAATTTTCAT at -58 (score 6.3)
  nanR (Sca_2391): Sialic acid utilization regulator NanR, RpiR family
Operon nanA-nanT
  Site: TTGAAAATTATTTTCAT at -176 (score 6.3)
  nanA (Sca_2389): N-acetylneuraminate lyase (EC 4.1.3.3)
  nanT (Sca_2388): N-Acetylneuraminic acid permease

Biological process: Sialic acid utilization; N-acetylglucosamine utilization
Effector: N-acetylmannosamine-6-phosphate
Regulator family: RpiR
Regulator locus tag: Sca_2391
Regulog: NanR - Staphylococcaceae
